Reaction: L-dehydroascorbic acid + 20-hydroxy-E4-neuroprostane + H2O = 20-hydroperoxy-H4-neuroprostane + 2 H(+) + L-ascorbate
Mass and charge balanced.
Compounds:
- L-dehydroascorbic acid (MNXM1108062; chebi:27956), C6H6O6, charge 0, SMILES O=C1O[C@H]([C@@H](O)CO)C(=O)C1=O
- 20-hydroxy-E4-neuroprostane (MNXM734703; chebi:174982), C22H32O5, charge 0, SMILES CCC(O)/C=C/C1C(O)CC(=O)C1C/C=C\C/C=C\C/C=C\CCC(=O)O
- H2O (WATER; mnx:WATER), H2O, charge 0, SMILES [H]O[H]
- 20-hydroperoxy-H4-neuroprostane (MNXM163661; biggM:CE6451), C22H31O6, charge -1, SMILES CCC(/C=C/[C@H]1C2CC(OO2)[C@H]1C/C=C\C/C=C\C/C=C\CCC(=O)[O-])OO
- H(+) (MNXM1; mnx:PROTON), H, charge 1, SMILES [H+]
- L-ascorbate (MNXM727871; chebi:38290), C6H7O6, charge -1, SMILES O=C1O[C@H]([C@@H](O)CO)C([O-])=C1O

The same reaction in each source database:
- BiGG: H2O H2O + Dehydroascorbate + 20-hydroxy-E4-neuroprostane = L-Ascorbate + 20-hydroperoxy-H4-neuroprostane

Names: RE2880

Source identifiers: BiGG RE2880C
MetaNetX MNXR138778
